AQP7
Organism: Homo sapiens

Complexes listed under this subunit:
AQP7 x4 [PDB; PDB:8amx, PDB:8c9h, PDB:6kxw, PDB:6n1g, PDB:8amw]